MNXR203890: reaction in the MetaNetX namespace

Reaction: NADH + (S)-3-methyl-2-oxopentanoate + 2 H(+) = (2R,3R)-2-hydroxy-3-methylpentanoic acid + NAD(+)
Mass and charge balanced.

The same reaction in each source database:
- VMH 2H3MVc: h + Nicotinamide adenine dinucleotide - reduced + 3-methyl-2-oxopentanoate => Nicotinamide adenine dinucleotide + 2-Hydroxy-3-Methyl-Valerate
